MNXR123436: reaction in the MetaNetX namespace

Reaction: H(+) (MNXM1) + 5-deoxy-dihydrokalafungin (MNXM730789) + O2 (MNXM735438) = Dihydrokalafungin (MNXM3977) + H2O (WATER)
Mass and charge balanced.
Compounds:
- H(+) (MNXM1; mnx:PROTON), H, charge 1, SMILES [H+]
- 5-deoxy-dihydrokalafungin (MNXM730789; metacycM:CPD1A0-6112), C16H15O5, charge -1, SMILES C[C@H]1O[C@H](CC(=O)[O-])CC2=CC3=C(C(O)=CC=C3)C(O)=C21
- O2 (MNXM735438; chebi:15379), O2, charge 0, SMILES O=O
- Dihydrokalafungin (MNXM3977; chebi:31491), C16H14O6, charge 0, SMILES C[C@H]1O[C@H](CC(=O)O)CC2=C1C(=O)C1=C(C=CC=C1O)C2=O
- H2O (WATER; mnx:WATER), H2O, charge 0, SMILES [H]O[H]
EC numbers: 1.13.12

The same reaction in each source database:
- MetaCyc RXN1A0-6318: 5-deoxy-dihydrokalafungin + dioxygen => dihydrokalafungin + H2O
- ModelSEED rxn39759: O2 + 5-Deoxodihydrokalafungin = H2O + Dihydrokalafungin
